Organism: Escherichia coli K-12 MG1655
EC: 3.1.4.14
Location: Cytoplasmic
General function: Involved in [acyl-carrier-protein] phosphodiesterase activity
Specific function: Converts holo-ACP to apo-ACP by hydrolytic cleavage of the phosphopantetheine prosthetic group from ACP

## Pathways
Pantothenate and CoA biosynthesis (ec00770); Pantothenate and CoA biosynthesis (PW000828)

## Reactions
Acyl-carrier protein + Water <=> Pantetheine 4'-phosphate + Apo-[acyl-carrier-protein]
Decanoyl-ACP (n-C10:0ACP) + Water => acyl carrier protein + Decanoate (N-C10:0) + Hydrogen ion
Dodecanoyl-ACP (n-C12:0ACP) + Water => acyl carrier protein + Dodecanoate (N-C12:0) + Hydrogen ion
Water + cis-tetradec-7-enoyl-[acyl-carrier protein] (n-C14:1) => acyl carrier protein + Hydrogen ion + Tetradecenoate (N-C14:1)
Water + Myristoyl-ACP (n-C14:0ACP) => acyl carrier protein + Hydrogen ion + tetradecanoate (n-C14:0)
Water + Octanoyl-ACP (n-C8:0ACP) => acyl carrier protein + Hydrogen ion + Caprylic acid
Water + Palmitoyl-ACP (n-C16:0ACP) => acyl carrier protein + Hydrogen ion + Palmitic acid
Holo-[acyl-carrier-protein] + Water => Pantetheine 4'-phosphate + apo-[acyl-carrier-protein]

## Metabolites
Caprylic acid; Decanoate (N-C10:0); Dodecanoate (N-C12:0); Hydrogen ion; Palmitic acid; Pantetheine 4'-phosphate; tetradecanoate (n-C14:0); Tetradecenoate (N-C14:1); Water

## Gene Ontology
Function: catalytic activity; hydrolase activity; hydrolase activity, acting on ester bonds; phosphoric diester hydrolase activity; phosphoric ester hydrolase activity; [acyl-carrier-protein] phosphodiesterase activity
Process: carboxylic acid metabolic process; cellular metabolic process; fatty acid biosynthetic process; fatty acid metabolic process; metabolic process; monocarboxylic acid metabolic process; organic acid metabolic process; oxoacid metabolic process

## References
PMID 9278503, PMID 16738553, PMID 1706703, PMID 16107329

Protein: Acyl carrier protein phosphodiesterase (acpH, b0404, UniProt P21515); also called ACP phosphodiesterase